Organism: Aliivibrio fischeri (strain ATCC 700601 / ES114) (Vibrio fischeri)

Member: Phosphate acyltransferase, gene plsX (VF_1743), UniProt Q5E408, EC 2.3.1.274
  a fatty acyl-[ACP] + phosphate = an acyl phosphate + holo-[ACP] [RHEA:42292]
  Location: Cytoplasm
  Function: Catalyzes the reversible formation of acyl-phosphate (acyl-PO(4)) from acyl-[acyl-carrier-protein] (acyl-ACP). This enzyme utilizes acyl-ACP as fatty acyl donor, but not acyl-CoA.
  Evidence for the pathway: by sequence model
Member: Glycerol-3-phosphate acyltransferase, gene plsY (VF_2248), UniProt Q5E2K3, EC 2.3.1.275
  an acyl phosphate + sn-glycerol 3-phosphate = a 1-acyl-sn-glycero-3-phosphate + phosphate [RHEA:34075]
  Location: Cell inner membrane; Multi-pass membrane protein
  Function: Catalyzes the transfer of an acyl group from acyl-phosphate (acyl-PO(4)) to glycerol-3-phosphate (G3P) to form lysophosphatidic acid (LPA). This enzyme utilizes acyl-phosphate as fatty acyl donor, but not acyl-CoA or acyl-ACP.
  Evidence for the pathway: by sequence model

Pathway: phospholipid metabolism (lipid metabolism) in Aliivibrio fischeri (strain ATCC 700601 / ES114) (Vibrio fischeri).
